Action and classification of E3 ubiquitin ligases causing neurological diseases in human
E3 Ubiquitin Ligases in Neurological Diseases: Focus on Gigaxonin and Autophagy. Léa Lescouzères, et al. Front Physiol. 2020;11:1022. PMC7642974, FIGURE 1

Mechanism of action and classification of E3 ubiquitin ligases causing neurological diseases in human. (A) Ubiquitination cascade. E1 enzymes activate ubiquitin (Ub) in an ATP-dependent manner, forming a thioester bound with Ub. Activated-Ub is then transferred to Ub-conjugating enzymes (E2). Finally, E3 ubiquitin ligases assist or directly catalyze the transfer of Ub to substrates. Substrates can be mono-, multi- or poly-ubiquitinated, with different types of Ub chains, to modulate various processes, including protein activation, interaction, trafficking, subcellular localization, and degradation through the 26S proteasome or the autophagy pathway. (B) E3 ligases underlying neurological diseases and their classification. The three classes of E3 (HECT, RING, and RING-HECT hybrid) are represented. E3 ligases identified as the genetic cause of neurodevelopmental and neurodegenerative diseases in human are classified within each category (sub-classes with no disease representative are not shown). The HECT and RING E3 ligases differ in the way they transfer Ub to the substrate. The HECT E3s receive Ub from E2 enzymes, form a thioester intermediate with Ub, and catalyze the transfer to the substrate. RING E3s associate with E2 enzymes and substrates and mediate the transfer of Ub from E2 to the substrate. RING E3s can function as monomers, dimers or multi-subunit RING E3s. The latter class is subdivided in different groups, among which the Cullin-RING Ligases (CRLs) are the largest E3 ligase family. SCF, ECS, CRL3 and CRL4 ligases are composed of a modular E3 core containing specific Cullins (respectively CUL1, CUL2/5, CUL3, CUL4) and RBX1 (RING-box1 proteins), and a substrate specificity module composed of an adaptor (Skp1, EloC, and DDB1) and a substrate receptor. The RING-HECT hybrid ligases (RBR for RING-between-RING) interact with E2 as the RING E3 but transfer Ub with HECT-like mechanism. Finally, particular E3 are represented (“Others”): RanBP2 does not transfer Ub but Sumo (small ubiquitin-related modifier) and is neither an HECT, nor a RING E3 ligase; TOPORS has a RING domain and is a dual E3 Ub and Sumo ligase.

Automatic matches of the figure's words to Homo sapiens gene names (unchecked): HUWE1, ITCH, HACE1, NEDD4L, HECW2, HERC1, TRIP12, HERC2, UBE3B, RNF170, LRSAM1, RNF216, TRAF3, MID1, TRAF7, MID2, TRIM2, RBX1, CUL1, SKP1, PEX10, TRIM32, CCNF, FBXO31, TRIM36, FBXL7, RNF125, VPS11, RNF168, FBXO7, FBXW11, ELOC, CUL3, KLHL15, ASB10, KLHL7, RHOBTB2, RING1, DDB1, CRBN, RANBP2, CUL4B, TOPORS, DCAF8
